Curated chemical-gene interactions, Comparative Toxicogenomics Database
Organism: Bos taurus

Effects on cell and tissue processes:
- the compound inhibits the reaction [Tetradecanoylphorbol Acetate results in increased cell population proliferation], in Retina, Endothelial Cells, Cells, Cultured (PMID 16303979)

Compound: Riluzole (MeSH D019782)
